HTRA1: pathway-derived functional interactions
Reactome functional interaction network. Organism: Homo sapiens.

- HTRA1 acts on [catalysis] ACAN.